CACNG7: pathway-derived functional interactions
Reactome functional interaction network. Organism: Homo sapiens.

CACNG7 is functionally linked, without direction, to [same complex] CACNA1C, CACNA1H, CACNA2D1, CACNA2D2, CACNB1, CACNB2, CACNB3, HSPG2.